Indolylmethylthiohydroximate (cpd16332) in ModelSEED biochemistry

formula C10H9N2OS, charge -1, mass 206.0; SMILES [O-]N=C(S)Cc1c[nH]c2ccccc12; InChIKey NPTAQBFHUNRJAR-UHFFFAOYSA-M

Synonyms: (Z)-2-(1H-indol-3-yl)-1-thioacetohydroximate; (E)-2-(1H-indol-3-yl)-1-thioacetohydroximate; (Z)-2-(indol-3-yl)-1-thioacetohydroximate; indolylmethylthiohydroximic acid

KEGG C16516; MetaCyc CPD-1861; ChEBI 187899

Formed in:
- H2O + S-(Indolylmethylthiohydroximoyl)-L-cysteine => NH3 + Pyruvate + H+ + Indolylmethylthiohydroximate (rxn12019, EC 4.4.1.-)
- H2O + indole-3-acetohydroximoyl-cysteinylglycine <=> H+ + L-Serylglycine + Indolylmethylthiohydroximate (rxn21826)
- Indolylmethylthiohydroximate [inside] <=> Indolylmethylthiohydroximate [outside] (rxn33523)
Consumed in:
- UDP-glucose + Indolylmethylthiohydroximate <=> UDP + Indolylmethyl-desulfoglucosinolate (rxn11701, EC 2.4.1.195)
- Indolylmethylthiohydroximate + UDP-GLUCOSE <=> UDP + Indolylmethyl-desulfoglucosinolate (rxn23705, EC 2.4.1.195)